Pathway figure: NRX-based and LAR-RPTP-based synaptic organizing complexes display contrasting AB sensitivity
Paper: Synaptic Organizers in Alzheimer’s Disease: A Classification Based on Amyloid-β Sensitivity. Alfred Kihoon Lee, et al. Front Cell Neurosci. 2020;14:281. PMC7492772, F3
Candidate Homo sapiens genes, from OCR of the figure and alias matching: ABO, APP, LRRTM3, BACE1, NLGN1

Caption: NRX-based and LAR-RPTP-based synaptic organizing complexes display contrasting Aβ sensitivity. AβOs exert a pathological influence on NRX-based synaptic organizing complexes. In contrast, LAR-RPTPs and their post-synaptic binding partners appear to be resistant to AβO-induced deleterious effects on synapses. AβOs bind to the HRD of β-NRXs as well as to the SS4 of NRX1/2. Furthermore, AβOs reduce the expression of β-NRXs on axon surface in an HRD-dependent but SS4-independent manner. However, the role of the NRX SS4 in Aβ synaptic pathology remains to be understood. In addition to NRXs, NLGN1 can interact with Aβ and act as an Aβ deposition stabilizer to accelerate Aβ oligomer formation and fibrillar aggregation. Although AβOs affect not only NRXs but also LRRTMs and NLGNs, we propose that AβO-mediated β-NRX surface reduction may account the most in Aβ-impaired synapse organization. As an additional role of LRRTMs in the Aβ pathway, LRRTM3 interacts with amyloid precursor protein (APP) as well as β-site APP cleaving enzyme 1 (BACE1) and promotes amyloidogenic APP processing to enhance Aβ production. Thus, NRXs and their partners are highly linked with Aβ pathology, which may result in Aβ vulnerability of synapses in Alzheimer’s disease (AD). In contrast, AβOs do not interact with LAR-RPTPs or their postsynaptic partners including TrkC and Slitrks. Accordingly, LAR-RPTP-based complexes may contribute to making synapses more tolerant of Aβ pathology in AD. Solid lines indicate protein interactions.
